Pathway figure: Osteoarthritis: pathogenic signaling pathways and therapeutic targets
Paper: Osteoarthritis: pathogenic signaling pathways and therapeutic targets. Qing Yao, et al. Signal Transduct Target Ther. 2023;8:56. PMC9898571, F6
Possible Homo sapiens genes, matched automatically to the figure's text: STAT3, RUNX2, CTNNB1, MMP13, VEGFA, ADAMTS4, ADAMTS5

Caption: Role of focal adhesion and HIFs pathway in OA chondrocytes. Focal adhesion protein Kindlin-2(K2), which is co-localized with integrin α on the cell membrane, is highly expressed in adult articular chondrocytes. In OA chondrocytes, loss of Kindlin-2 promotes chondrocyte hypertrophy and catabolism by activating the phosphorylation of Stat3 and upregulating transcription factor Runx2. HIF-1α and HIF-2α are both activated by hypoxia. HIF-1α inhibits Wnt signaling by blocking β-catenin translocation to the nucleus and downregulates MMP13 expression in healthy articular cartilage in mice. HIF-1α λ is upregulated in OA chondrocytes and induces abnormal blood vessel invasion by upregulating VEGFA. HIF-2α directly induces the expression of OA risk factor, Runx2, and catabolic genes encoding MMP1, MMP3, MMP13, ADAMTS4, and NOS2, to promote cartilage destruction in OA chondrocytes. Besides hypoxia, the activation of the NF-κB pathway and the upregulation of mTORC1 induce the overexpression and excessive accumulation of HIFs protein in articular chondrocytes
